3',5'-cyclic AMP degradation in Rattus norvegicus (Rat)

Class: Purine metabolism

Sub-pathway: AMP from 3',5'-cyclic AMP
Step 1 of 1: cAMP and cAMP-inhibited cGMP 3',5'-cyclic phosphodiesterase 10A, gene Pde10a, UniProt Q9QYJ6, EC 3.1.4.17
  a nucleoside 3',5'-cyclic phosphate + H2O = a nucleoside 5'-phosphate + H(+) [RHEA:14653] PMID:10583409, PMID:14752115
  3',5'-cyclic AMP + H2O = AMP + H(+) [RHEA:25277] PMID:10583409
  3',5'-cyclic GMP + H2O = GMP + H(+) [RHEA:16957] PMID:10583409, PMID:14752115
  Cofactors: a divalent metal cation
  Regulation: Inhibited by dipyridamole and moderately by IBMX, zaprinast and rolipram.
  Location: Cytoplasm, cytosol
  Evidence for the pathway: experimental (PMID:10583409, PMID:14752115)
Step 1 of 1: 3',5'-cyclic-AMP phosphodiesterase 4A, gene Pde4a, UniProt P54748, EC 3.1.4.53
  3',5'-cyclic AMP + H2O => AMP + H(+) [RHEA:25277] PMID:21323643
  3',5'-cyclic AMP + H2O => AMP + H(+) [RHEA:25277] PMID:8557632
  Cofactors: Zn(2+), Mg(2+), Mn(2+)
  Regulation: [Isoform 2]: Inhibited by rolipram.
  Location: [Isoform 2]: Cytoplasm, cytosol. Membrane; Peripheral membrane protein
  Evidence for the pathway: curator inference (PMID:21323643)
Step 1 of 1: 3',5'-cyclic-AMP phosphodiesterase 4B, gene Pde4b, UniProt P14646, EC 3.1.4.53
  3',5'-cyclic AMP + H2O => AMP + H(+) [RHEA:25277] PMID:12441002
  Cofactors: Zn(2+), Mg(2+), Mn(2+)
  Regulation: Inhibited by rolipram.
  Location: [Isoform 4]: Cytoplasm. Cell membrane
  Evidence for the pathway: curator inference (PMID:12441002)
Step 1 of 1: 3',5'-cyclic-AMP phosphodiesterase 4C, gene Pde4c, UniProt P14644, EC 3.1.4.53
  3',5'-cyclic AMP + H2O => AMP + H(+) [RHEA:25277]
  Cofactors: Zn(2+), Mg(2+), Mn(2+)
  Location: Cell projection, cilium
  Evidence for the pathway: by similarity
Step 1 of 1: 3',5'-cyclic-AMP phosphodiesterase 4D, gene Pde4d, UniProt P14270, EC 3.1.4.53
  3',5'-cyclic AMP + H2O => AMP + H(+) [RHEA:25277]
  Cofactors: Zn(2+), Mg(2+), Mn(2+)
  Regulation: Activated by phosphatidic acid (By similarity). Inhibited by rolipram.
  Location: Apical cell membrane. Cytoplasm. Membrane. Cytoplasm, cytoskeleton. Cytoplasm, cytoskeleton, microtubule organizing center, centrosome
  Function: Hydrolyzes the second messenger cAMP, which is a key regulator of many important physiological processes.
Step 1 of 1: High affinity 3',5'-cyclic-AMP phosphodiesterase 7A, gene Pde7a, UniProt O08593, EC 3.1.4.53
  3',5'-cyclic AMP + H2O = AMP + H(+) [RHEA:25277]
  Cofactors: a divalent metal cation
  Location: Cytoplasm, cytosol
  Function: Hydrolyzes the second messenger cAMP, which is a key regulator of many important physiological processes. May have a role in muscle signal transduction.
  Evidence for the pathway: by similarity
